Nherf2 (MGI:MGI:1890662)
GO-CAM causal activity model. Organism: Mus musculus.

Annotated activities:
- Nherf2 acts causally upstream of or within negative regulation of phosphatidylinositol 3-kinase/protein kinase B signal transduction [genetic interaction: PMID 16456542]
- Nherf2 acts causally upstream of or within sensory perception of sound (occurs in cochlea) [mutant phenotype: PMID 24920589]
- Nherf2 has protein binding; input Sry [physical interaction: PMID 10410901]
Other statements:
- Nherf2 (located in apical plasma membrane) [direct assay: PMID 12169661]
- Nherf2 (located in cytoplasm) [direct assay: PMID 10410901]
- Nherf2 (located in nucleus) [direct assay: PMID 10410901]
- Nherf2 (located in stereocilium (part of cochlea; part of cochlear inner hair cell)) [direct assay: PMID 24920589]
- Nherf2 (located in stereocilium (part of cochlear outer hair cell; part of cochlea)) [direct assay: PMID 24920589]
- Nherf2 (located in stereocilium bundle (part of cochlea; part of cochlear outer hair cell)) [direct assay: PMID 24920589]